DEK: pathway-derived functional interactions
Reactome functional interaction network. Organism: Homo sapiens.

- DEK acts on [catalysis] H3-3A, H3C1, H3C15, H4C1.
- DEK is acted on by [activation] GSK3B.
- DEK is acted on by [expression control] E2F1, E2F4.
- DEK is functionally linked, without direction, to [same complex, shared input] BAZ1B, CEBPA, DDX21, EP300, ERCC6, KAT2A, KAT2B, MYBBP1A, MYO1C, POLR1A, POLR1B, POLR1C, POLR1D, POLR1E, POLR1F, POLR1G, POLR1H, POLR2E, POLR2F, POLR2H, POLR2K, POLR2L, SF3B1, SMARCA5, SPI1, TAF1A, TAF1B, TAF1C, TAF1D, TBP, TFAP2A.
- DEK is functionally linked, without direction, to [shared input] ACTB.